# N-isopropylammelide isopropylaminohydrolase
KEGG reaction R05560

[Equation]
N-Isopropylammelide + H2O <=> Cyanuric acid + Isopropylamine

[Compounds]
H2O (C00001, H2O)
N-Isopropylammelide (C06553, C6H10N4O2)
Cyanuric acid (C06554, C3H3N3O3)
Isopropylamine (C06748, C3H9N)

[Substrate-product pairs]
N-Isopropylammelide / Isopropylamine (RC00458)
N-Isopropylammelide / Cyanuric acid (RC01422)

[Pathways]
Atrazine degradation (map00791)
Metabolic pathways (map01100)
Microbial metabolism in diverse environments (map01120)

[Enzymes]
3.5.99.5 2-aminomuconate deaminase (EC 3.5.4.42)

[Orthologs]
N-isopropylammelide isopropylaminohydrolase (atzC, K08710)

[Comment]
AtzC

[Cross-references]
RHEA: 23611
